EC 3.2.1.129: endo-alpha-sialidase (BRENDA) (part 1 of 2)
Reaction: endohydrolysis of (2->8)-alpha-sialosyl linkages in oligo- or poly(sialic) acids
Class: Hydrolases > Glycosylases > Glycosidases, i.e. enzymes that hydrolyse O- and S-glycosyl compounds
Synonyms: alpha-2,8-sialosylhydrolase, endo-N, endo-N 1588, endo-N-acetylneuraminidase, endo-sialidase, endoE, endoN92, endoneuraminidase, endoNF, endosialidase, endosialidase E, endosialidase NF, G102, neuraminidase, endo-, poly(alpha-2,8-sialoside) alpha-2,8-sialosylhydrolase, poly(alpha-2,8-sialosyl) endo-N-acetylneuraminidase, poly(sialoside) alpha-2,8-sialosylhydrolase

Protein in Escherichia phage K1F: studied in [Kitajima 1988, Hallenbeck 1987, Vimr 1984, Muhlenhoff 2003, Schwarzer 2007, Haile 2008, Murphy 2009, Schwarzer 2009, Pekcec 2008, Schulz 2010a, Morley 2009]; Q04830 [Stummeyer 2005, Schulz 2010b]; enzyme lacking the N-terminal head-binding domain [Berski 2008]; FLS1 (O04830) [Martin 2018]
Natural substrates and products in Escherichia phage K1F: poly(sialic) acids or oligo(sialic) acids containing alpha-2,8-linked N-acetylneuraminic acid + H2O -> fragments of poly(sialic) acid or oligo(sialic) acids [Kitajima 1988, Hallenbeck 1987, Vimr 1984, Muhlenhoff 2003, Schulz 2010b]; alpha-2,8-linked polysialic acid + H2O -> oligomers of polysialic acid [Berski 2008]; alpha-2,8-linked polysialic acid + H2O -> ? (specifically cleaves alpha 2,8-linked sialic acid residues with minimum chain length of 8, no effect on other sialic acid containing structures) [Haile 2008]; polysialylated neural cell adhesion molecule + H2O -> ? (polysialic acid is an unbranched homopolymer of 100-300 alpha-2,8-linked silica acid residues) [Murphy 2009]; polysialic acid capsules of bacteria + H2O -> oligomers of alpha 2,8-linked polysialic acid (minimum substrate is tetrameric polysialic acid, processive enzyme activity on oligomers larger than that, confirmation by H NMR spectroscopy and anion-exchange chromatography) [Schwarzer 2009]; polysialylated neural cell adhesion molecule + H2O -> ? [Pekcec 2008]; alpha-2,8-linked polysialic acid + H2O -> ? [Martin 2018]
Substrates and products in Escherichia phage K1F: poly(sialic) acids or oligo(sialic) acids containing alpha-2,8-linked N-acetylneuraminic acid + H2O -> fragments of poly(sialic) acid or oligo(sialic) acids (catalyzes the hydrolysis of both alpha-2,8-linked poly(N-acetyl-D-neuraminic acid) and poly(N-glycoloyl-D-neuraminic acid)) [Kitajima 1988]; oligo(sialic) acid + H2O -> fragments of oligo(sialic) acid [Hallenbeck 1987]; poly(sialic) acids or oligo(sialic) acids containing alpha-2,8-linked N-acetylneuraminic acid + H2O -> fragments of poly(sialic) acid or oligo(sialic) acids (polysialic acid capsule isolated from Escherichia coli N67 or Escherichia coli K1) [Hallenbeck 1987]; poly(sialic) acids or oligo(sialic) acids containing alpha-2,8-linked N-acetylneuraminic acid + H2O -> fragments of poly(sialic) acid or oligo(sialic) acids (the minimum requirement for cleavage is alpha-2,8-(NeuAc)5) [Hallenbeck 1987]; poly(sialic) acids or oligo(sialic) acids containing alpha-2,8-linked N-acetylneuraminic acid + H2O -> fragments of poly(sialic) acid or oligo(sialic) acids (bacterial and neural membrane glycoconjugates) [Hallenbeck 1987]; poly(sialic) acids or oligo(sialic) acids containing alpha-2,8-linked N-acetylneuraminic acid + H2O -> fragments of poly(sialic) acid or oligo(sialic) acids (oligosialic acid from Escherichia coli K1) [Hallenbeck 1987]; poly(sialic) acids or oligo(sialic) acids containing alpha-2,8-linked N-acetylneuraminic acid + H2O -> fragments of poly(sialic) acid or oligo(sialic) acids (brain glycoproteins) [Vimr 1984]; alpha-2,8-glycosidically linked sialic acid + H2O -> ? (37°C) [Stummeyer 2005]; alpha-2,8-linked polysialic acid cross-linked by diepoxyoctane + H2O -> oligomers of polysialic acid (polysialic acid hydrogel consisting of 20% (w/v) polysialic acid and a minimum of 0.6 equivalents diepoxyoctane, pH 7.4, 37°C) [Berski 2008]; alpha-2,8-linked sialic acid residues cross-linked by diepoxyoctane + H2O -> ? (hydrogel with minimum chain length of 8) [Haile 2008]; alpha-2,8-linked polysialic acid + H2O -> ? [Murphy 2009, Pekcec 2008]; longchain alpha 2,8-linked polysialic acid + H2O -> oligomers of alpha 2,8-linked polysialic acid (minimum substrate is tetrameric polysialic acid, processive enzyme activity on oligomers larger than that, confirmation by H NMR spectroscopy and anion-exchange chromatography; product: major product is an oligomer consisting of 3 monomers in wild-type and cleavage mutant S911A, in binding site mutant R837A/S848A more random oligomers are produced) [Schwarzer 2009]
Substrates and products in Escherichia phage K1F: tetrameric silica acid + H2O -> ? [Schwarzer 2009]; poly(sialic) acid + H2O -> ? [Schulz 2010a]; the endo-sialidase requires the occupation of a minimum of three subsites by sialic acid for efficient catalysis, so neither monomer (trifluoromethylumbelliferyl sialoside) nor dimer (trifluoromethylumbelliferyl sialobioside) are hydrolyzed by endoNF [Morley 2009]; poly(sialic) acid + H2O -> fragments of poly(sialic) acid [Morley 2009]; trifluoromethylumbelliferyl sialotetraoside + H2O -> trifluoromethylumbelliferone + sialotetraoside [Morley 2009]; trifluoromethylumbelliferyl sialotrioside + H2O -> trifluoromethylumbelliferone + sialotrioside [Morley 2009]
KM in Escherichia phage K1F: 0.0066 mM for polysialic acid (pH 7.5, capsule isolated from Escherichia coli N67, soluble enzyme) [Hallenbeck 1987]; 0.051 mM for polysialic acid (pH 7.5, capsule isolated from Escherichia coli K1, soluble enzyme) [Hallenbeck 1987]; 0.071 mM for polysialic acid (pH 7.5, capsule isolated from Escherichia coli K1, phage-bound enzyme) [Hallenbeck 1987]; 1.2 mM for oligo(sialic) acid (pH 7.5, isolated from Escherichia coli K1, phage-bound enzyme) [Hallenbeck 1987]; 1.6 mM for oligo(sialic) acid (pH 7.5, from Escherichia coli K1, soluble enzyme) [Hallenbeck 1987]; 0.85 mM for tetrameric silica acid (identical kinetic parameters for wild type and cleavage site mutant S911A) [Schwarzer 2009]; 0.68 mM for trifluoromethylumbelliferyl sialotrioside (at pH 4.5) [Morley 2009]
kcat in Escherichia phage K1F: 4.37 s-1 for tetrameric silica acid (identical kinetic parameters for wild type and cleavage site mutant S911A) [Schwarzer 2009]; 1.28 s-1 for trifluoromethylumbelliferyl sialotrioside (at pH 4.5) [Morley 2009]
Specific activity in Escherichia phage K1F: 4219 µmol/min/mg [Hallenbeck 1987]; intravitreal endo-N injection and axotomy of optical nerve in wild-type mice: 4 days after treatment no difference in retinal ganglion cell density compared with untreated/uninjured, and vehicle treated/axotomy controls, at day 7 50% reduced density in vehicle treated/axotomy group compared to untreated/uninjured group, an additional 27% density reduction in endo-N treatment group [Murphy 2009]; intravitreal vehicle injection and axotomy of optical nerve in NCAM-/-mice: 4 days after treatment reduced density in vehicle injection/axotomy group compared to untreated/uninjured group, no neuroprotective effect of injection [Murphy 2009]; no differences in retinal ganglion cell densities after 14 days in NCAM-/-mice with or without endo-N treatment, shows non-toxicity of endo-N treatment itself [Murphy 2009]; polysialic acid is degraded from inner retina in vivo within 6 hours by intravitreal injection of 1 microl (6.7 U/microl) endo-N in 50% phosphate buffered saline with glycerol, from the outer retina within 24 hours, and remains absent at day 14l [Murphy 2009]; polysialic acid is degraded in vitro (neonatal cell culture) within 1 day by 1 microl and 3 microl endo-N, not by 0.5 microl (6.7 U/microl) in 50% phosphate buffered saline with glycerol [Murphy 2009]; polysialylated neural cell adhesion molecules are degraded in vitro (neonatal cell culture) within 12 hours after treatment with 1 microl (6.7 U/microl) in 50% phosphate buffered saline with glycerol, and remains absent 5 days after treatment, fewer retinal ganglion cells (54%) than control or vehicle control (96%) [Murphy 2009]; treatment with 1 microl (6.7 U/microl) in 50% phosphate buffered saline with glycerol, no significant difference in retinal ganglion cell densities 7 days after treatment, at day 14 reduction by approximately one third compared with control and vehicle control [Murphy 2009]
Source tissue in Escherichia phage K1F: neonatal rat Schwann cell culture (1-3 days postnatal), adult rat Schwann cell culture from 3 months old females, neural stem cells of fetal rat cell culture (gestational day 12), dorsal ganglionic cells of neonatal rat cell culture (2-3 days postnatal) [Haile 2008]; density of mouse retinal ganglion cells after removal of polysialic acid by endo-N treatment to investigate possible toxic effects of endo-N treatment [Murphy 2009]; retinal ganglion cell cultures prepared from Long-Evans rat litters at postnatal day 7-8, and from 10-15 weeks old rats, for in vitro experiments [Murphy 2009]
Post-translational modification in Escherichia phage K1F: proteolytic modification (proteolysis of the C-terminal domain that functions as an intramolecular chaperone and is released during enzyme maturation of wild-type enzyme) [Schwarzer 2009]
Variants in Escherichia phage K1F: E581A (behaves like wild-type in terms of expression level, maturation by proteolytic cleavage and trimer formation) [Stummeyer 2005]; R547A/E581A (inactive, but no effect on expression, maturation or comlex formation) [Stummeyer 2005]; R596A (behaves like wild-type in terms of expression level, maturation by proteolytic cleavage and trimer formation) [Stummeyer 2005]; R596A/E581A (inactive, but no effect on expression, maturation or comlex formation) [Stummeyer 2005]; R596A/R647A (inactive, but no effect on expression, maturation or comlex formation) [Stummeyer 2005]; R647A (behaves like wild-type in terms of expression level, maturation by proteolytic cleavage and trimer formation) [Stummeyer 2005]; G956A (completely loses enzymatic activity) [Schwarzer 2007]; H954A (completely loses enzymatic activity) [Schwarzer 2007]; mutant deltaN-endoNF lacking the capsid binding domain, forms trimeric complexes [Schwarzer 2007]; N912A (completely loses enzymatic activity) [Schwarzer 2007]; R1035A (completely loses enzymatic activity) [Schwarzer 2007]; S911A (mutant deltaN-endoNF lacking the capsid binding domain but retaining the C-terminal domain, prevents cleavage but not assembly into active trimers) [Schwarzer 2007]; Q853A (binding site mutation, active within control range with soluble polysialic acid) [Schwarzer 2009]; R596A/R647A (control active site mutation without affecting maturation or binding, EC50: 1.9 nM polysialic acid) [Schwarzer 2009]; R596A/R647A/Q853A (active site mutation plus binding site mutation, EC50: 5.0 nM surface bound polysialic acid) [Schwarzer 2009]; R596A/R647A/R837A (active site mutation plus binding site mutation, 5-fold increased EC50: 11 nM polysialic acid) [Schwarzer 2009]; R596A/R647A/R837A/S848A (active site mutation plus binding site mutation, EC50: 30 nM surface bound polysialic acid, increased EC50: 30 nM polysialic acid) [Schwarzer 2009]; R596A/R647A/S848A (active site mutation plus binding site mutation, only binding site mutant with SDS resistance which is a criterion for kinetic stabilization of the enzyme, EC50: 4.1 nM surface bound polysialic acid) [Schwarzer 2009]; R596A/R647A/S848A/Q853A (active site mutation plus binding site mutation, increased EC50: 6.2 nM polysialic acid) [Schwarzer 2009]; R596A/R647A/S911A (active site mutation plus cleavage site mutation, tremendously increased EC50: 360 nM polysialic acid) [Schwarzer 2009]; R837A (binding site mutation, increased molar activity with soluble polysialic acid) [Schwarzer 2009]
Variants in Escherichia phage K1F: R837A/Q853A (binding site mutation, insoluble enzyme) [Schwarzer 2009]; R837A/S848A (binding site mutation, increased molar activity with soluble polysialic acid) [Schwarzer 2009]; R837A/S848A/Q853A (binding site mutation, insoluble enzyme) [Schwarzer 2009]; S848A (binding site mutation, active within control range with soluble polysialic acid) [Schwarzer 2009]; S848A/Q853A (binding site mutation, active within control range with soluble polysialic acid) [Schwarzer 2009]; S911A (cleavage site mutation: prevents proteolysis of the C-terminal domain that functions as an intramolecular chaperone and is normally released during enzyme maturation. Substrate binding is reduced similarly to binding site mutations. Altered activities: 3times higher activity with soluble polycialic acid as substrate, 190fold reduced activity with immobilized polysialic acid as substrate, no difference in activity with minimal substrate tetrameric sialic acid) [Schwarzer 2009]; E581A (the mutation results in complete loss of sialidase activity) [Morley 2009]; E581A (1.8% relative activity compared to the wild type enzyme) [Schulz 2010b]; H350A (1.2% relative activity compared to the wild type enzyme) [Schulz 2010b]; H350N (3.4% relative activity compared to the wild type enzyme) [Schulz 2010b]; H350Q (4.4% relative activity compared to the wild type enzyme) [Schulz 2010b]; H542A (36% relative activity compared to the wild type enzyme) [Schulz 2010b]; K410A (20% relative activity compared to the wild type enzyme) [Schulz 2010b]; R549A (0.6% relative activity compared to the wild type enzyme) [Schulz 2010b]; R647A (0.17% relative activity compared to the wild type enzyme) [Schulz 2010b]; W328R (6.0% relative activity compared to the wild type enzyme) [Schulz 2010b]; K410A (partially active mutant) [Martin 2018]; R596A/R647 (inactive) [Martin 2018]
Subunits in Escherichia phage K1F: trimer (3 * 105000, SDS-PAGE) [Hallenbeck 1987]; trimer (3 * 103000, SDS-PAGE with boiled samples) [Muhlenhoff 2003]; trimer (crystal structure) [Stummeyer 2005]; trimer (gel filtration) [Schwarzer 2007]; homotrimer [Schulz 2010a]; homotrimer (x-ray crystallography) [Schulz 2010b]
Molecular weight in Escherichia phage K1F: 105000 Da (3 * 105000, SDS-PAGE) [Hallenbeck 1987]; 328000 Da (gel filtration) [Hallenbeck 1987]; 103000 Da (3 * 103000, SDS-PAGE with boiled samples) [Muhlenhoff 2003]; 119000 Da (deduced from nucleotide sequence) [Muhlenhoff 2003]; 210000 Da (gel filtration) [Schulz 2010a]
pH optimum in Escherichia phage K1F: 4.5 [Morley 2009]
Organic solvents in Escherichia phage K1F: the enzyme displays outstanding stability and resistance to SDS [Schulz 2010a]
Crystal structure in Escherichia phage K1F: in complex with oligomeric sialic acid, 1.9 A resolution [Stummeyer 2005]; crystal structure of the catalytic domain of endoN from caliphate K1F reveals a functional trimer, folding is mediated by an intramolecular C-terminal chaperone domain [Schwarzer 2009]; hanging drop vapor diffusion method, using 16% (w/v) PEG 8000, 0.1 M Tris-HCl pH 7.2, 3% (v/v) 2-propanol [Schulz 2010a]; wild type endoNF cocrystallized with oligomeric sialic acid and mutant enzymes H350A and R647A are crystallized by the hanging drop vapor diffusion method, using [Schulz 2010b]
Cloning in Escherichia phage K1F: expression in Escherichia coli [Muhlenhoff 2003]; expression in Escherichia coli BL21(DE3) [Stummeyer 2005]; subcloned into the NdeI and XhoI restriction sites of pET22b, resulting in a construct encoding the C-terminal domain of endoNF with a C-terminal His6 tag, expressed in Escherichia coli BL21-Gold(DE3) [Schwarzer 2007]; protein expression in Escherichia coli BL21-Gold(DE3) in the presence of 100 microgram/ml Carbenicillin, 30°C [Schwarzer 2009]; expressed in Escherichia coli BL21(DE3) cells [Morley 2009]
Purification in Escherichia phage K1F: recombinant enzyme [Muhlenhoff 2003]; recombinant protein from Escherichia coli [Stummeyer 2005]; by gel filtration, affinity chromatography and a Ni2+-chelating column [Schwarzer 2007]; description in Schwarzer, D. et al. (2007) J.Biol. Chem. 282, 2821-2831 [Schwarzer 2009]; amylose resin column chromatography, gel filtration [Morley 2009]
Application in Escherichia phage K1F: the C-terminal domain plays a crucial role in folding and assembling not only the C-terminal domain of endosialidases but also of other, unrelated phage proteins [Schwarzer 2007]; biotechnology (degradation of non-toxic modified polysialic acid hydrogel scaffold in neuro-regenerative tissue engineering (4.26 microgram enzyme + 39 mg hydrogel), in phosphate buffered saline (400 microl, pH 7.4), at 37°C, degradation speed 2-11 days depending on cross-linker amount (0.6, 0.8, 2 equivalents diepoxyoctane, no activity with 3 equivalents diepoxyoctane), hydrogel was coated with collagen I, poly-L-lysine/collagen I, or diluted matrigel for neurite formation in PC12 cells) [Berski 2008]; degradation (degradation of non-toxic modified polysialic acid hydrogel scaffold in neuro-regenerative tissue engineering (4.26 microgram enzyme + 39 mg hydrogel), in phosphate buffered saline (400 microl, pH 7.4), at 37°C, degradation speed 2-11 days depending on cross-linker amount (0.6, 0.8, 2 equivalents diepoxyoctane, no activity with 3 equivalents diepoxyoctane), hydrogel was coated with collagen I, poly-L-lysine/collagen I, or diluted matrigel for neurite formation in PC12 cells) [Berski 2008]; medicine (degradation of non-toxic modified polysialic acid hydrogel scaffold in neuro-regenerative tissue engineering (4.26 microgram enzyme + 39 mg hydrogel), in phosphate buffered saline (400 microl, pH 7.4), at 37°C, degradation speed 2-11 days depending on cross-linker amount (0.6, 0.8, 2 equivalents diepoxyoctane, no activity with 3 equivalents diepoxyoctane), hydrogel was coated with collagen I, poly-L-lysine/collagen I, or diluted matrigel for neurite formation in PC12 cells) [Berski 2008]; biotechnology (degradation of non-toxic modified polysialic acid hydrogel scaffold in neuro-regenerative tissue engineering: no degradation in 12 days with 1 microg/ml active enzyme + 105 cubic mm hydrogel in phosphate buffered saline (pH 7.4), at room temperature, increase to 4 microg/ml at end of week 2 initiates degradation, total degradation after 4 weeks, hydrogel was coated with poly-L-lysine, poly-L-ornithine-laminin or collagen for neurite formation in neonatal and adult rat Schwann cells, neural rat stem cells, and dorsal root ganglionic cells from rats) [Haile 2008]; degradation (degradation of non-toxic modified polysialic acid hydrogel scaffold in neuro-regenerative tissue engineering: no degradation in 12 days with 1 microg/ml active enzyme + 105 cubic mm hydrogel in phosphate buffered saline (pH 7.4), at room temperature, increase to 4 microg/ml at end of week 2 initiates degradation, total degradation after 4 weeks, hydrogel was coated with poly-L-lysine, poly-L-ornithine-laminin or collagen for neurite formation in neonatal and adult rat Schwann cells, neural rat stem cells, and dorsal root ganglionic cells from rats) [Haile 2008]
Application in Escherichia phage K1F: medicine (degradation of non-toxic modified polysialic acid hydrogel scaffold in neuro-regenerative tissue engineering: no degradation in 12 days with 1 microg/ml active enzyme + 105 cubic mm hydrogel in phosphate buffered saline (pH 7.4), at room temperature, increase to 4 microg/ml at end of week 2 initiates degradation, total degradation after 4 weeks, hydrogel was coated with poly-L-lysine, poly-L-ornithine-laminin or collagen for neurite formation in neonatal and adult rat Schwann cells, neural rat stem cells, and dorsal root ganglionic cells from rats) [Haile 2008]; molecular biology (removal of target molecules to investigate their function) [Murphy 2009]; medicine (investigation of possible role of polysialic neural cell adhesion molecules in the pathophysiology of epilepsy) [Pekcec 2008]; almost complete removal of polysialic acid by endo-N injection into the brain 5 days after stimulation (return to normal polysialic acid levels after 11 weeks): no effect on proliferation, neurogenesis, and the fate of newborn cells in the hippocampus of rats without status epileptics. Increase of newborn cells in status epileptics rats compared to controls without significant difference between endo-N and vehicle treatment. However, endo-N treatment reduces the total number of newborn neurons (64%) upon induction of the status epileptics compared to vehicle treatment. No endo-N effect on hilar basal dendrite generation compared to vehicle control. No effect on doublecortin-expressing neuronal progenitor cells, and no effect on subpopulation of these cells with persistent basal dendrites compared to vehicle control. No difference in number, severity and duration of seizures between groups. Spatial learning deficit of status epilepticus mice is reduced by end-N treatment compared to vehicle control [Pekcec 2008]; medicine (the enzyme recognizes polysialic acid, an oncofetal antigen characteristic for high malignant tumors of neuroendocrine origin) [Martin 2018]
Names used in Escherichia phage K1F: endosialidase NF [Stummeyer 2005, Schulz 2010a]; endo-N-acetylneuraminidase [Schwarzer 2007, Berski 2008, Schwarzer 2009]; endoNF [Schwarzer 2007, Schulz 2010a, Schulz 2010b, Martin 2018]; endosialidase [Schwarzer 2007, Berski 2008, Haile 2008, Schwarzer 2009, Pekcec 2008, Schulz 2010b, Martin 2018]; endoNF (proteolyitcally processed endosialidase lacking the N-terminal head-binding domain) [Berski 2008]; endo-N 1588 [Haile 2008]; endo-N [Murphy 2009]; endoneuraminidase [Murphy 2009, Pekcec 2008]; endoNF (from coliphage K1F, lacking N-terminal capsid binding domain) [Schwarzer 2009]; endoNF (from coliphage K1F) [Pekcec 2008]; endo-sialidase [Morley 2009]; endoNF (endoNF is an inverting sialidase) [Morley 2009]; endosialidaseNF [Martin 2018]

Protein in Vectrevirus K1E: studied in [Muhlenhoff 2003, Long 1995, Leggate 2002, Jakobsson 2007]
Natural substrates and products in Vectrevirus K1E: poly(sialic) acids or oligo(sialic) acids containing alpha-2,8-linked N-acetylneuraminic acid + H2O -> fragments of poly(sialic) acid or oligo(sialic) acids [Muhlenhoff 2003, Long 1995, Leggate 2002]
Substrates and products in Vectrevirus K1E: K1 antigen -> ? [Long 1995]; poly(sialic) acid + H2O -> ? [Jakobsson 2007]
KM in Vectrevirus K1E: 10.6 mM for K1 antigen (37°C, pH 6.5) [Long 1995]; 1-17.7 mM for polysialic acid (37°C, pH 6.5, G153A) [Leggate 2002]; 3.7 mM for polysialic acid (37°C, pH 6.5, Trunc N45) [Leggate 2002]; 4.2-17.7 mM for polysialic acid (37°C, pH 6.5, wild-type) [Leggate 2002]; 6.4 mM for polysialic acid (37°C, pH 6.5, D154A) [Leggate 2002]; 8.3 mM for polysialic acid (37°C, pH 6.5, D138A) [Leggate 2002]; 27.1 mM for polysialic acid (37°C, pH 6.5, DELTA P-loop) [Leggate 2002]
kcat in Vectrevirus K1E: 0.01-1 s-1 for polysialic acid (37°C, pH 6.5, G153A) [Leggate 2002]; 0.2 s-1 for polysialic acid (37°C, pH 6.5, D138A) [Leggate 2002]; 0.4-1.5 s-1 for polysialic acid (37°C, pH 6.5, wild-type) [Leggate 2002]; 0.5 s-1 for polysialic acid (37°C, pH 6.5, Trunc N45) [Leggate 2002]; 1.2 s-1 for polysialic acid (37°C, pH 6.5, D154A) [Leggate 2002]; 1.4 s-1 for polysialic acid (37°C, pH 6.5, DELTA P-loop) [Leggate 2002]
Variants in Vectrevirus K1E: D138A (lower Km than wild-type enzyme) [Leggate 2002]; D154A (lower Km than wild-type enzyme) [Leggate 2002]; DELTA DI (insoluble enzyme) [Leggate 2002]; DELTA DII (insoluble enzyme) [Leggate 2002]; DELTA P-loop (higher Km than wild-type enzyme) [Leggate 2002]; G153A (less turnover than wild-type enzyme) [Leggate 2002]; Trunc N45 (lower Km than wild-type enzyme) [Leggate 2002]; W159A (insoluble enzyme) [Leggate 2002]; point mutation located on or near the putative active site, exhibits greatly reduced activity [Jakobsson 2007]; R614G (displays full endosialidase activity) [Jakobsson 2007]
Subunits in Vectrevirus K1E: x * 74000, SDS-PAGE [Long 1995]; x * 76000, SDS-PAGE [Leggate 2002]
Molecular weight in Vectrevirus K1E: 74000 Da (x * 74000, SDS-PAGE) [Long 1995]; 76000 Da (x * 76000, SDS-PAGE) [Leggate 2002]
Cloning in Vectrevirus K1E: expression in Escherichia coli [Muhlenhoff 2003]; expression in Escherichia coli as fusion protein [Long 1995, Leggate 2002]
Purification in Vectrevirus K1E: recombinant enzyme [Muhlenhoff 2003]
Names used in Vectrevirus K1E: endo-N-acetylneuraminidase [Jakobsson 2007]; endosialidase [Jakobsson 2007]

Protein in Phage E: studied in [Tomlinson 1985]
Natural substrates and products in Phage E: poly(sialic) acids or oligo(sialic) acids containing alpha-2,8-linked N-acetylneuraminic acid + H2O -> fragments of poly(sialic) acid or oligo(sialic) acids [Tomlinson 1985]
Substrates and products in Phage E: K1 antigen -> ? [Tomlinson 1985]; poly(sialic) acids or oligo(sialic) acids containing alpha-2,8-linked N-acetylneuraminic acid + H2O -> fragments of poly(sialic) acid or oligo(sialic) acids (no release of alpha-2,3-, alpha-2,6-, or alpha-2,9-linked sialic residues from a variety of other substrates) [Tomlinson 1985]; poly(sialic) acids or oligo(sialic) acids containing alpha-2,8-linked N-acetylneuraminic acid + H2O -> fragments of poly(sialic) acid or oligo(sialic) acids (limited hydrolysis of the Escherichia coli K92 antigen, an N-acetylneuraminic acid homopolymer containing alternating alpha-2,8-, and alpha-2,9-linkages) [Tomlinson 1985]; poly(sialic) acids or oligo(sialic) acids containing alpha-2,8-linked N-acetylneuraminic acid + H2O -> fragments of poly(sialic) acid or oligo(sialic) acids (rapid hydrolysis of both the O-acetylated and non-O-acetylted forms of the K1 antigen, an alpha-2,8-linked homopolymer of N-acetylneuraminic acid, and of Meningococcus B antigen) [Tomlinson 1985]
Inhibitors (-) in Phage E: Ca2+ [Tomlinson 1985]
KM in Phage E: 7.41 mM for K1 antigen (37°C, pH 6.5, an alpha-2,8-linked homopolymer of N-acetylneuraminic acid) [Tomlinson 1985]
Specific activity in Phage E: 0.95 µmol/min/mg (after DEAE-Sephadex chromatography) [Tomlinson 1985]
Subunits in Phage E: x * 74000 + x * 38500, SDS-PAGE with boiled samples at 100°C [Tomlinson 1985]
Molecular weight in Phage E: 38500 Da (x * 74000 + x * 38500, SDS-PAGE with boiled samples at 100°C) [Tomlinson 1985]; 74000 Da (x * 74000 + x * 38500, SDS-PAGE with boiled samples at 100°C) [Tomlinson 1985]; 208000 Da (enzyme complex, SDS-PAGE, solubilized in SDS-mercaptoethanol-containing sample buffer at 37°C) [Tomlinson 1985]
pH optimum in Phage E: 5.2-5.5 [Tomlinson 1985]

References:
[Kitajima 1988] Kitajima, K.; Inoue, S.; Inoue, Y.; Troy, F.A. Use of a bacteriophage-derived endo-N-acetylneuraminidase and an equine antipolysialyl antibody to characterize the polysialyl residues in salmonid fish egg polysialoglycoproteins. Substrate and immunospecificity studies (1988), J. Biol. Chem., 263, 18269-18276.
[Tomlinson 1985] Tomlinson, S.; Taylor, P.W. Neuraminidase associated with coliphage E that specifically depolymerizes the Escherichia coli K1 capsular polysaccharide (1985), J. Virol., 55, 374-378.
[Hallenbeck 1987] Hallenbeck, P.C.; Vimr, E.R.; Yu, F.; Bassler, B.; Troy, F.A. Purification and properties of a bacteriophage-induced endo-N-acetylneuraminidase specific for poly-alpha-2,8-sialosyl carbohydrate units (1987), J. Biol. Chem., 262, 3553-3561.
[Vimr 1984] Vimr, E.R.; McCoy, R.D.; Vollger, H.F.; Wilkinson, N.C.; Troy, F.A. Use of prokaryotic-derived probes to identify poly(sialic acid) in neonatal neuronal membranes (1984), Proc. Natl. Acad. Sci. USA, 81, 1971-1975.
[Muhlenhoff 2003] Muhlenhoff, M.; Stummeyer, K.; Grove, M.; Sauerborn, M.; Gerardy-Schahn, R. Proteolytic processing and oligomerization of bacteriophage-derived endosialidases (2003), J. Biol. Chem., 278, 12634-12644.
[Long 1995] Long, G.S.; Bryant, J.M.; Taylor, P.W.; Luzio, J.P. Complete nucleotide sequence of the gene encoding bacteriophage E endosialidase: implications for K1E endosialidase structure and function (1995), Biochem. J., 309, 543-550.
[Leggate 2002] Leggate, D.R.; Bryant, J.M.; Redpath, M.B.; Head, D.; Taylor, P.W.; Luzio, J.P. Expression, mutagenesis and kinetic analysis of recombinant K1E endosialidase to define the site of proteolytic processing and requirements for catalysis (2002), Mol. Microbiol., 44, 749-760.
[Stummeyer 2005] Stummeyer, K.; Dickmanns, A.; Mühlenhoff, M.; Gerardy-Schahn, R.; Ficner, R. Crystal structure of the polysialic acid-degrading endosialidase of bacteriophage K1F (2005), Nat. Struct. Mol. Biol., 12, 90-96.
[Jakobsson 2007] Jakobsson, E.; Jokilammi, A.; Aalto, J.; Ollikka, P.; Lehtonen, J.V.; Hirvonen, H.; Finne, J. Identification of amino acid residues at the active site of endosialidase that dissociate the polysialic acid binding and cleaving activities in Escherichia coli K1 bacteriophages (2007), Biochem. J., 405, 465-472.
[Schwarzer 2007] Schwarzer, D.; Stummeyer, K.; Gerardy-Schahn, R.; Muehlenhoff, M. Characterization of a Novel Intramolecular Chaperone Domain Conserved in Endosialidases and Other Bacteriophage Tail Spike and Fiber Proteins (2007), J. Biol. Chem., 282, 2821-2831.
[Berski 2008] Berski, S.; van Bergeijk, J.; Schwarzer, D.; Stark, Y.; Kasper, C.; Scheper, T.; Grothe, C.; Gerardy-Schahn, R.; Kirschning, A.; Draeger, G. Synthesis and biological evaluation of a polysialic acid-based hydrogel as enzymatically degradable scaffold material for tissue engineering (2008), Biomacromolecules, 9, 2353-2359.
[Haile 2008] Haile, Y.; Berski, S.; Draeger, G.; Nobre, A.; Stummeyer, K.; Gerardy-Schahn, R.; Grothe, C. The effect of modified polysialic acid based hydrogels on the adhesion and viability of primary neurons and glial cells (2008), Biomaterials, 29, 1880-1891.
[Murphy 2009] Murphy, J.A.; Hartwick, A.T.; Rutishauser, U.; Clarke, D.B. Endogenous polysialylated neural cell adhesion molecule enhances the survival of retinal ganglion cells (2009), Invest. Ophthalmol. Vis. Sci., 50, 861-869.
[Schwarzer 2009] Schwarzer, D.; Stummeyer, K.; Haselhorst, T.; Freiberger, F.; Rode, B.; Grove, M.; Scheper, T.; von Itzstein, M.; Muehlenhoff, M.; Gerardy-Schahn, R. Proteolytic release of the intramolecular chaperone domain confers processivity to endosialidase f (2009), J. Biol. Chem., 284, 9465-9474.
[Pekcec 2008] Pekcec, A.; Fuest, C.; Muehlenhoff, M.; Gerardy-Schahn, R.; Potschka, H. Targeting epileptogenesis-associated induction of neurogenesis by enzymatic depolysialylation of NCAM counteracts spatial learning dysfunction but fails to impact epilepsy development (2008), J. Neurochem., 105, 389-400.
[Schulz 2010a] Schulz, E.C.; Neumann, P.; Gerardy-Schahn, R.; Sheldrick, G.M.; Ficner,R. Structure analysis of endosialidase NF at 0.98 A resolution (2010), Acta Crystallogr. Sect. D, 66, 176-180.
[Morley 2009] Morley, T.J.; Willis, L.M.; Whitfield, C.; Wakarchuk, W.W.; Withers, S.G. A new sialidase mechanism: bacteriophage K1F endo-sialidase is an inverting glycosidase (2009), J. Biol. Chem., 284, 17404-17410.
[Schulz 2010b] Schulz, E.C.; Schwarzer, D.; Frank, M.; Stummeyer, K.; Muehlenhoff, M.; Dickmanns, A.; Gerardy-Schahn, R.; Ficner, R. Structural basis for the recognition and cleavage of polysialic acid by the bacteriophage K1F tailspike protein endoNF (2010), J. Mol. Biol., 397, 341-351.
[Martin 2018] Martin, N.T.; Wrede, C.; Niemann, J.; Brooks, J.; Schwarzer, D.; Kuehnel, F.; Gerardy-Schahn, R. Targeting polysialic acid-abundant cancers using oncolytic adenoviruses with fibers fused to active bacteriophage borne endosialidase (2018), Biomaterials, 158, 86-94 .